EC 1.16.3.4: cuproxidase

Other names: copper efflux oxidase; Cu(I) oxidase; cuprous oxidase
Class: Oxidoreductases (EC 1.-.-.-) > Oxidizing metal ions (EC 1.16.-.-) > With oxygen as acceptor (EC 1.16.3.-)
Reaction catalysed:
- 4 Cu(+) + O2 + 4 H(+) = 4 Cu(2+) + 2 H2O
Rhea reactions: 4 Cu(+) + O2 + 4 H(+) = 4 Cu(2+) + 2 H2O (RHEA:30083)
Comments:
- The enzyme, characterized from the bacterium Escherichia coli, is involved in copper tolerance under aerobic conditions.
- The enzyme contains a substrate binding (type 1) copper site and a trinuclear copper center (consisting of type 2 and type 3 copper sites) in which oxygen binding and reduction takes place.
- It also contains a methionine rich region that can bind additional copper ions. In vitro, if the substrate binding site is occupied by copper(II), the enzyme can function as a laccase-type quinol oxidase.
- However, in vivo this site is occupied by a copper(I) ion and the enzyme functions as a cuprous oxidase.
Cofactors recorded on its proteins: Cu cation (6), Cu(2+) (4)

Swiss-Prot proteins (10 in 10 organisms):
- Escherichia coli (strain K12): cueO (P36649)
- Escherichia coli O157:H7: cueO (Q8X947)
- Homo sapiens (Human): CP (P00450)
- Mus musculus (Mouse): Cp (Q61147)
- Ovis aries (Sheep): CP (Q9XT27)
- Rattus norvegicus (Rat): Cp (P13635)
- Saccharomyces cerevisiae (strain ATCC 204508 / S288c) (Baker's yeast): FET3 (P38993)
- Salmonella typhi: cueO (Q8Z9E1)
- Salmonella typhimurium (strain LT2 / SGSC1412 / ATCC 700720): cueO (Q8ZRS2)
- Yersinia pestis: cueO (Q8ZBK0)
